acetamiprid
Acyrthosiphon pisum, Comparative Toxicogenomics Database, MeSH C464485

Effects on cell and tissue processes:
- [LMA 10203 analog results in increased response to insecticide] which results in increased susceptibility to acetamiprid, in Body Regions (PMID 32711767)
